Curated chemical-gene interactions, Comparative Toxicogenomics Database
Organism: Homo sapiens

The compound results in increased expression of mRNA:
- ADAM17, ADAMDEC1, ANXA5, BCL2A1, BIRC3, BMPR1A, BTG2, CASP1, CCL1, CCL19, CCL2, CCL20, CCL24, CCL3, CCL4, CCL5, CCL7, CCR5, CD14, CD44, CD48, CD55, CD83, CDKN1A, CHST1, CITED1, CSF1, CSF2, CSF3, CXCL1, CXCL10, CXCL2, CXCL3, CYTIP, DUSP2, DUSP5, FCAR, FERMT2, FGR, FTH1, GADD45A, GATA3, GCLC, GGT1, GSS, GSTM3, HLA-A, HLA-E, HLA-F, HSP90AB1, HSP90B1, HSPA1A, HSPA1B, HSPA5, HSPA6, ICAM1, IER3, IFNGR2, IGFBP3, IL10, IL1B, IL23A, IL32, JUND, KAT7, LIF, MMP14, MMP9, MT1A, MT1E, MT1G, MT1H, MT1L, NAMPT, NFKB1, NFKB2, NFKBIA, NQO1, PLAU, PLAUR, PMAIP1, POR, RASSF2, RCN1, RGS1, RIPK2, SAT1, SERPINB2, SOD2, TANK, THBS1, TMSB4X, TNFAIP2, TNFAIP3, TNFAIP6, TNFRSF1A, TNFRSF1B, TNIP1, TRAF1, TRAF4, UGT2B10, UGT2B4 (PMID 17805423)
- ADM, AGT, ALOX5, ANGPT1, ATF3, CCL11, CEBPA, CLU, COL18A1, COL2A1, CSF1R, CTSD, DPP4, EDN1, EGR1, ESR1, F2R, FGFR3, FOSL2, FOXM1, GHRL, GLI1, HSPB1, IL11, IL1RN, IL24, INPP5D, MAP3K8, MUC1, MUC4, NDRG1, NGFR, NOTCH1, PDCD4, PROC, PTGS1, S100A8, SOCS3, TEK, TIMP2, TLR3, TNFSF10, TNFSF14, TP73 (PMID 26622952)
- CCN1, CCN2, CYP1B1, DUSP1, FOS, JAG1, JUN, MCL1, PPARG, SLC2A1 (PMID 15735009)
- CRP, CXCL8, CYP1A1, IL6, PTGS2, TNF (PMID 16263508)
- CASP14, CYP1A2 (PMID 21056094)

The compound results in decreased expression of mRNA:
- ACAT1, ACVR1B, ACY1, AGTRAP, ALDH2, AMH, AMHR2, ARF1, BAG1, BNIP3, CAPNS1, CAT, CCNA2, CCNB1, CCNF, CCNI, CCT2, CCT4, CD164, CD46, CD63, CD81, CDK4, CDKN2B, CDKN2C, COMT, CREB3L3, CRIP1, CXCR4, CYP2A7, DEFB1, EIF3A, EIF4A2, EPHX1, FCGR1A, FGF7, FOSL1, FUS, GDF1, HMGCS1, HSPD1, HSPE1, IFNGR1, IRF7, ITGA2B, KRT7, LDHA, MAPK14, MGMT, MGST2, MRPS28, MT2A, NME4, NPM1, NTHL1, NTRK3, ODC1, PCNA, PDCD4, PGAM1, PIM1, PLAU, PPA1, PSMB3, PSME2, PTDSS1, PTHLH, PTMS, RNASE3, RNASE6, RNH1, RPLP1, RPS15, SCARB1, SOAT2, TCERG1, TCP1, TP53, TUBA1B, TUBG1, TYMP, XRCC5 (PMID 17805423)
- ADAM19, CSF3, DCBLD2, DKK1, DUSP6, ESX1, FKBP4, FST, FUT4, GRB14, HMGA2, IFRD1, IL23A, LHX1, MAPK1, MMP13, NEFH, NELL1, NF2, NT5E, PHLDA1, PITX3, PLCB2, RUNX1, SERPINA2, SERPINE2, SH2D2A, SLC8A1, SNAI1, SPRED1, SPRY1, SPRY2, SSH1, TERT, TGFBR2, THBS1, TIMP1, TNFRSF10A, TNFRSF8, WNT5B, WWTR1 (PMID 26622952)

The compound results in increased secretion of protein:
- AREG, FGF10, GPR32, IL6, MMP2, MMP9, TNF (PMID 29319804)
- CSF3, ICAM1, IL1B, VEGFA (PMID 29767793)
- CCL2, CCL5 (PMID 20883751)
- CXCL8 (PMID 23281135)

The compound results in increased expression of protein:
- CCL3, CSF2, CXCL8, IFNG, IL3, IL6, IL7, TNF (PMID 17805423)
- FN1, TGFB1, TNC (PMID 31474744)
- CRP (PMID 16263508)
- CYP1B1 (PMID 15735009)

The compound analog results in increased expression of mRNA:
- CRP, CXCL8, CYP1A1, IL6, PTGS2, TNF (PMID 16263508)

The compound affects the expression of protein:
- CCL11, CCL2, CXCL10, IL1A (PMID 17805423)

The compound results in decreased expression of protein:
- CCL5, IL10, IL12B, VEGFA (PMID 17805423)

The compound results in decreased activity of protein:
- CYP1A1, CYP1B1 (PMID 17060372)
- CAT (PMID 27131017)

The compound affects the expression of mRNA:
- CXCL8, IL1B, VEGFA (PMID 20883751)

The compound analog results in increased expression of protein:
- CRP (PMID 16263508)

The compound affects the secretion of protein:
- CXCL8 (PMID 20883751)

The compound results in decreased secretion of protein:
- IL1B (PMID 20883751)

The compound analog results in increased activity of protein:
- PPARG (PMID 26172262)

The compound binds to protein:
- PPARG (PMID 25314719)

The compound metabolite binds to protein:
- PPARG (PMID 25314719)

Interactions in context:
- the compound analog binds to and results in decreased activity of AR protein (PMID 23398518)
- the compound inhibits the reaction [CES1 protein results in increased metabolism of and results in increased activity of imidapril] (PMID 31268531)
- the compound affects the reaction [[IL4 protein co-treated with IL13 protein] affects the expression of CLDN1 protein] (PMID 33911793)
- Wortmannin inhibits the reaction [the compound analog results in increased expression of CRP mRNA] (PMID 16263508)
- Wortmannin inhibits the reaction [the compound results in increased expression of CRP mRNA] (PMID 16263508)
- [the compound co-treated with Ozone] results in increased expression of CXCL8 mRNA (PMID 29767793)
- Vitamin D inhibits the reaction [the compound results in increased secretion of CXCL8 protein] (PMID 23281135)
- [the compound co-treated with Benzo(a)pyrene] results in increased expression of CYP1A1 mRNA (PMID 15735009)
- Luteolin inhibits the reaction [the compound analog results in increased expression of CYP1A1 mRNA] (PMID 16263508)
- [the compound co-treated with Benzo(a)pyrene] results in increased expression of CYP1B1 mRNA (PMID 15735009)
- [the compound co-treated with Benzo(a)pyrene] results in increased expression of CYP1B1 protein (PMID 15735009)
- the compound analog binds to and results in increased activity of ESR1 protein (PMID 23398518)
- [Air Pollutants, Occupational results in increased abundance of the compound] which results in decreased expression of FOLR1 protein (PMID 31641807)
- the compound affects the reaction [[IL4 protein co-treated with IL13 protein] affects the expression of IVL mRNA] (PMID 33911793)
- the compound affects the reaction [[IL4 protein co-treated with IL13 protein] affects the expression of LORICRIN mRNA] (PMID 33911793)
- the compound affects the reaction [[IL4 protein co-treated with IL13 protein] affects the expression of TJP1 protein] (PMID 33911793)
- IL1RL1 protein modified form results in increased susceptibility to the compound (PMID 32777237)
- [IL1RL1 protein modified form results in increased susceptibility to the compound] which results in decreased expression of RGS2 mRNA (PMID 32777237)
- [the compound results in increased abundance of Polycyclic Aromatic Hydrocarbons] which results in increased expression of IL33 mRNA (PMID 35527008)
- [the compound results in increased abundance of Arsenic] which results in increased secretion of MMP9 protein (PMID 31372863)
- the compound inhibits the reaction [T0901317 results in increased activity of NR1H2 protein] (PMID 31724879)
- [the compound results in increased abundance of 2-ethylhexyldiphenylphosphate] inhibits the reaction [T0901317 results in increased activity of NR1H2 protein] (PMID 31724879)
- [the compound results in increased abundance of triphenyl phosphate] inhibits the reaction [T0901317 results in increased activity of NR1H2 protein] (PMID 31724879)
- the compound inhibits the reaction [T0901317 results in increased activity of NR1H3 protein] (PMID 31724879)
- [the compound results in increased abundance of 2-ethylhexyldiphenylphosphate] inhibits the reaction [T0901317 results in increased activity of NR1H3 protein] (PMID 31724879)
- [the compound results in increased abundance of triphenyl phosphate] inhibits the reaction [T0901317 results in increased activity of NR1H3 protein] (PMID 31724879)
- the compound analog binds to and results in decreased activity of NR3C1 protein (PMID 23398518)
- the compound analog binds to and results in increased activity of NR3C1 protein (PMID 23398518)
- [the compound co-treated with Ozone] results in increased expression of OGG1 mRNA (PMID 29767793)
- the compound analog binds to and results in decreased activity of PGR protein (PMID 23398518)
- the compound analog binds to and results in decreased activity of PPARG protein (PMID 23398518)
- the compound analog binds to and results in increased activity of PPARG protein (PMID 23398518)
- Luteolin inhibits the reaction [the compound analog results in increased expression of PTGS2 mRNA] (PMID 16263508)
- Luteolin inhibits the reaction [the compound results in increased expression of PTGS2 mRNA] (PMID 16263508)
- [Air Pollutants, Occupational results in increased abundance of the compound] which results in decreased expression of SDC1 protein (PMID 31641807)
- [Air Pollutants, Occupational results in increased abundance of the compound] which results in decreased expression of SPARC protein (PMID 31641807)
- TLR4 gene SNP affects the susceptibility to [the compound results in increased abundance of Endotoxins] (PMID 28599265)
- [[Air Pollutants, Occupational results in increased abundance of the compound] which results in increased abundance of Particulate Matter] which results in decreased methylation of TRNF (PMID 28274239)
- [the compound results in increased abundance of butylbenzyl phthalate] which results in decreased methylation of TSLP promoter (PMID 33836808)

Effects on cell and tissue processes:
- the compound results in increased cell death, in U937 Cells (PMID 16263508)
- the compound results in increased DNA modification, in Epithelium, Corneal, Cells, Cultured (PMID 27131017)
- [the compound results in increased DNA modification] which results in increased abundance of 8-Hydroxy-2'-Deoxyguanosine, in Epithelium, Corneal, Cells, Cultured (PMID 27131017)
- the compound results in increased immune response, in Leukocytes (PMID 24849681)
- [the compound results in increased abundance of Endotoxins] which results in increased leukocyte differentiation, in Leukocytes (PMID 28599265)
- [the compound results in increased abundance of Endotoxins] which affects leukocyte homeostasis, in Leukocytes (PMID 28599265)
- [TLR4 gene SNP affects the susceptibility to [the compound results in increased abundance of Endotoxins]] which affects leukocyte homeostasis, in Leukocytes (PMID 28599265)
- the compound results in increased lipid oxidation, in Epithelium, Corneal, Cells, Cultured (PMID 27131017)
- [the compound results in increased lipid oxidation] which results in increased abundance of Malondialdehyde, in Epithelium, Corneal, Cells, Cultured (PMID 27131017)
- [the compound results in increased abundance of Endotoxins] which results in increased lymphocyte differentiation, in Lymphocytes (PMID 28599265)
- [the compound results in increased abundance of Endotoxins] which affects lymphocyte homeostasis, in Lymphocytes (PMID 28599265)
- [[Air Pollutants, Occupational results in increased abundance of the compound] which results in increased abundance of Particulate Matter] which affects mitochondrial DNA metabolic process, in Blood, Mitochondria (PMID 28274239)
- [the compound results in increased abundance of Endotoxins] which results in increased monocyte differentiation, in Monocytes (PMID 28599265)
- [the compound results in increased abundance of Endotoxins] which affects monocyte homeostasis, in Monocytes (PMID 28599265)
- the compound results in increased negative regulation of autophagy, in Lung, Macrophages, Alveolar (PMID 33010382)
- the compound results in increased negative regulation of cell population proliferation, in Epithelium, Corneal, Cells, Cultured (PMID 27131017)
- [the compound co-treated with Ozone] results in increased negative regulation of lymphoid progenitor cell differentiation, in Blood, Endothelial Progenitor Cells, Leukocytes (PMID 29767793)
- the compound results in increased negative regulation of mesenchymal stem cell migration, in Lung, Mesenchymal Stem Cells (PMID 29319804)
- the compound results in increased negative regulation of mesenchymal stem cell proliferation, in Lung, Mesenchymal Stem Cells (PMID 29319804)
- the compound results in increased negative regulation of superoxide dismutase activity, in Epithelium, Corneal, Cells, Cultured (PMID 27131017)
- the compound results in increased negative regulation of wound healing, in Lung, Mesenchymal Stem Cells (PMID 29319804)
- [the compound results in increased abundance of Endotoxins] which results in increased neutrophil differentiation, in Neutrophils (PMID 28599265)
- [the compound results in increased abundance of Endotoxins] which affects neutrophil homeostasis, in Neutrophils (PMID 28599265)
- the compound results in increased positive regulation of protein localization to nucleus, in Epithelium, Corneal, Cells, Cultured (PMID 27131017)
- [the compound results in increased positive regulation of protein localization to nucleus] which affects the localization of RELA protein, in Epithelium, Corneal, Cells, Cultured (PMID 27131017)
- [the compound co-treated with Ozone] results in increased positive regulation of reactive oxygen species biosynthetic process, in Granulocytes (PMID 29767793)
- [the compound co-treated with Ozone] results in increased positive regulation of reactive oxygen species biosynthetic process, in Monocytes (PMID 29767793)
- the compound results in increased positive regulation of reactive oxygen species biosynthetic process, in Epithelium, Corneal, Cells, Cultured (PMID 27131017)
- [the compound results in increased abundance of Dibutyl Phthalate] which affects psychomotor behavior (PMID 26108271)
- [the compound results in increased abundance of diethyl phthalate] which affects psychomotor behavior (PMID 26108271)
- [[Air Pollutants, Occupational results in increased abundance of the compound] which results in increased abundance of Particulate Matter] which affects regulation of blood pressure, in Blood Vessels (PMID 28274239)
- the compound affects regulation of blood pressure, in Cardiovascular System (PMID 32725248)

Compound: Dust (MeSH D004391)
